Glycolysis in Pseudomonas aeruginosa (strain ATCC 15692 / DSM 22644 / CIP 104116 / JCM 14847 / LMG 12228 / 1C / PRS 101 / PAO1)

Class: Carbohydrate degradation

Sub-pathway: D-glyceraldehyde 3-phosphate and glycerone phosphate from D-glucose
Step 2 of 4: Glucose-6-phosphate isomerase, gene pgi (PA4732), UniProt Q9HV67, EC 5.3.1.9
  alpha-D-glucose 6-phosphate = beta-D-fructose 6-phosphate [RHEA:11816]
  Location: Cytoplasm
  Evidence for the pathway: by sequence model
Step 4 of 4: Fructose-bisphosphate aldolase, gene fba (PA0555), UniProt Q9I5Y1, EC 4.1.2.13
  beta-D-fructose 1,6-bisphosphate = D-glyceraldehyde 3-phosphate + dihydroxyacetone phosphate [RHEA:14729]
  Cofactors: Zn(2+)
  Function: Catalyzes the aldol condensation of dihydroxyacetone phosphate (DHAP or glycerone-phosphate) with glyceraldehyde 3-phosphate (G3P) to form fructose 1,6-bisphosphate (FBP) in gluconeogenesis and the reverse reaction in glycolysis.

Sub-pathway: D-glyceraldehyde 3-phosphate from glycerone phosphate
Step 1 of 1: Triosephosphate isomerase, gene tpiA (PA4748), UniProt Q9HV51, EC 5.3.1.1
  D-glyceraldehyde 3-phosphate = dihydroxyacetone phosphate [RHEA:18585]
  Location: Cytoplasm
  Evidence for the pathway: by sequence model

Sub-pathway: pyruvate from D-glyceraldehyde 3-phosphate
Step 1 of 5: Glyceraldehyde-3-phosphate dehydrogenase, gene gap (PA3195), UniProt P27726, EC 1.2.1.12
  D-glyceraldehyde 3-phosphate + phosphate + NAD(+) = (2R)-3-phospho-glyceroyl phosphate + NADH + H(+) [RHEA:10300]
  Location: Cytoplasm
  Evidence for the pathway: curator inference
Step 2 of 5: Phosphoglycerate kinase, gene pgk (PA0552), UniProt Q9I5Y4, EC 2.7.2.3
  (2R)-3-phosphoglycerate + ATP = (2R)-3-phospho-glyceroyl phosphate + ADP [RHEA:14801]
  Location: Cytoplasm
  Evidence for the pathway: by sequence model
Step 3 of 5: 2,3-bisphosphoglycerate-independent phosphoglycerate mutase, gene gpmI (PA5131), UniProt Q9HU53, EC 5.4.2.12
  (2R)-2-phosphoglycerate = (2R)-3-phosphoglycerate [RHEA:15901]
  Cofactors: Mn(2+)
  Function: Catalyzes the interconversion of 2-phosphoglycerate and 3-phosphoglycerate.
  Evidence for the pathway: by sequence model
Step 4 of 5: Enolase, gene eno (PA3635), UniProt Q9HXZ5, EC 4.2.1.11
  (2R)-2-phosphoglycerate = phosphoenolpyruvate + H2O [RHEA:10164]
  Cofactors: Mg(2+)
  Location: Cytoplasm. Secreted. Cell surface
  Function: Catalyzes the reversible conversion of 2-phosphoglycerate (2-PG) into phosphoenolpyruvate (PEP). It is essential for the degradation of carbohydrates via glycolysis.
  Evidence for the pathway: by sequence model
